MNXR150243: phosphatidylcholine:retinol O-acyltransferase

Reaction: 11-cis-retinol (MNXM1363772) + Palmitoylphosphatidylcholine (MNXM727589) = 11-cis-retinyl hexadecanoate (MNXM1371269) + 3-Lysolecithin (MNXM733538)
Not balanced or not checked.
EC numbers: 2.3.1.135 (phosphatidylcholine--retinol O-acyltransferase)

The same reaction in each source database:
- ModelSEED rxn11899 (phosphatidylcholine:retinol O-acyltransferase; R08389): 11-cis-Retinol + Palmitoylphosphatidylcholine = 11-cis-Retinyl palmitate + 3-Lysolecithin
